(Gal)4(GalNAc)1(Glc)1(GlcNAc)2(LFuc)1(Cer)1 (cpd21559) in ModelSEED biochemistry

KEGG G00073

Formed in:
- UDP-galactose + (Gal)3(GalNAc)1(Glc)1(GlcNAc)2(LFuc)1(Cer)1 <=> UDP + (Gal)4(GalNAc)1(Glc)1(GlcNAc)2(LFuc)1(Cer)1 (rxn39645)
Consumed in:
- GDP-L-fucose + (Gal)4(GalNAc)1(Glc)1(GlcNAc)2(LFuc)1(Cer)1 <=> GDP + (Gal)4(GalNAc)1(Glc)1(GlcNAc)2(LFuc)2(Cer)1 (rxn31495)